NKIRAS2 (NFKB inhibitor interacting Ras-like 2)
Signalling relations curated in SPIKE. Organism: Homo sapiens.

Downstream: NKIRAS2 activates (+) NFKBIB by physical interaction [Dieguez-Gonzalez 2009, PMID 18434448]
Interacts with: NFKBIB [PMID 10657303]; NFKBIA [PMID 10657303]